4-aminobenzoate biosynthesis

3 reactions in ModelSEED biochemistry, ordered through shared intermediates.

1. chorismate:L-glutamine aminotransferase (rxn01257): L-Glutamine + Chorismate <=> L-Glutamate + ADC. EC 2.6.1.85
2. 4-amino-4-deoxychorismate pyruvate-lyase (rxn03841): ADC => Pyruvate + H+ + ABEE. EC 4.1.3.38
3. unnamed reaction (rxn47399): L-Glutamate => L-Glutamine + Chorismate. EC 2.6.1.85

Classes: Folate Biosynthesis; Vitamin Biosynthesis; Antibiotic Biosynthesis; Cofactor, Prosthetic Group, Electron Carrier, and Vitamin Biosynthesis; Secondary Metabolite Biosynthesis

Contained in: superpathway of tetrahydrofolate biosynthesis; superpathway of candicidin biosynthesis; superpathway of tetrahydrofolate biosynthesis and salvage; superpathway of chorismate metabolism